Curated chemical-gene interactions, Comparative Toxicogenomics Database
Organism: organism not stated

The compound affects the folding of protein:
- APP (PMID 39857387)

Effects on cell and tissue processes:
- the compound affects amyloid fibril formation (PMID 39857387)

Compound: tetrahydrocurcumin (MeSH C096277)
